MNXR206770: reaction in the MetaNetX namespace

Reaction: Repaglinide Acyl-Beta-D-Glucuronide (MNXM1560738) [side 1] = Repaglinide Acyl-Beta-D-Glucuronide (MNXM1560738) [side 2]
Mass and charge balanced. Transport between compartments.

The same reaction in each source database:
- VMH REP_GLCt: Repaglinide Acyl-Beta-D-Glucuronide [extracellular] => Repaglinide Acyl-Beta-D-Glucuronide [cytosol]
- VMH REP_GLCtex: Repaglinide Acyl-Beta-D-Glucuronide [extracellular] => Repaglinide Acyl-Beta-D-Glucuronide [periplasm]
